EC 6.1.1.12: aspartate-tRNA ligase (BRENDA) (part 2 of 6)
Reaction: ATP + L-aspartate + tRNAAsp = AMP + diphosphate + L-aspartyl-tRNAAsp

Substrates and products:
- ATP-diphosphate exchange activity of wild-type and mutant enzymes in the presence of Asp or Asn, overview; Escherichia coli [Thompson 2008]
- Thermus thermophilus contains two AspRSs: the discriminating AspRS1 which aspartylates only tRNAAsp and the non-discriminating AspRS2 which aspartylates tRNAAsn as efficiently as tRNAAsp; Thermus thermophilus, Thermus thermophilus HB8 / ATCC 27634 / DSM 579 [Bailly 2008]
- activity of tRNAAsp mimics; Saccharomyces cerevisiae [Wolfson 1999]
- aspartate-dependent ATP-diphosphate exchange; Thermus thermophilus, Thermus thermophilus HB8 / ATCC 27634 / DSM 579 [Becker 1997]
- determination of binding free energies; Escherichia coli [Archontis 2001]
- enzyme can also utilize 2-aminomalonic acid and threo-3-hydroxyaspartic acid in ATP-diphosphate exchange; Vigna radiata var. radiata [Lea 1973]
- erroneous binding of Asn by the enzyme is highly improbable, determination of binding energy; Thermus thermophilus, Escherichia coli, Saccharomyces cerevisiae [Archontis 1998]
- in vitro transcription-translation activity and inhibition by Microcystin C, overview; Francisella tularensis [Metlitskaya 2006]
- increased concentrations of AspRS lead to the accumulation of significant amounts of Asp-tRNAAsn and Asp-tRNAGlu in vitro, but not in vivo. The enzyme does not perform autoaspartylation; Saccharomyces cerevisiae [Ryckelynck 2008]
- no activity with wild-type tRNAAsp and several acceptor stem mutants from Saccharomyces cerevisiae, overview; Escherichia coli [Choi 2003]
- no acylation with L-aspartate of tRNAAsn; Thermococcus kodakarensis, Ferroplasma acidarmanus [Tumbula-Hansen 2002]
- no transfer of lysine on tRNAAsp; Escherichia coli [Brevet 2003]
- the co-substrate ATP binds preferentially with three associated Mg2+ cations in an unusual, bent geometry, the Mg2+ cations play a structural role and also participate catalytically in the enzyme reaction, co-binding of the ATP-Mg3+ complex increases the Asp/Asn binding free energy difference, indicating that amino acid discrimination is substrate-assisted, molecular dynamics simulations, overview; Escherichia coli [Thompson 2006]
- the enzyme shows no activity with tRNAAsn and tRNAGln; Mycoplasma pneumoniae [Nair 2016]
- adenosine 5-[beta,gamma-imido]-triphosphate + L-Asp -> AMP-Asp + imidodiphosphate; Mycobacterium tuberculosis, Mycobacterium tuberculosis H37Rv [Gurcha 2014]
- AMP-Asp + diphosphate -> ATP + L-Asp; Mycobacterium tuberculosis, Mycobacterium tuberculosis H37Rv [Gurcha 2014]
- ATP + 2-aminomalonic acid + tRNAAsp -> ?; Vigna radiata var. radiata [Lea 1973]
- ATP + Asp + tRNAAsn -> AMP + diphosphate + aspartyl-tRNAAsn (discriminating AspRS gains the ability to form Asp-tRNAAsn in vitro when the W26H or K85P changes are introduced independently or in combination); Thermococcus kodakarensis [Feng 2003]
- ATP + Asp + tRNAAsp -> AMP + diphosphate + aspartyl-tRNAAsp; Thermococcus kodakarensis [Feng 2003]
- ATP + D-aspartate + tRNAAsp -> AMP + diphosphate + D-aspartyl-tRNAAsp (aspartyl-tRNA synthetase can misacylate tRNAAsp with D-aspartate instead of its usual substrate, L-Asp, substrate specificity and molecular dynamics simulations, overview); Escherichia coli [Thompson 2007]
- ATP + L-Asp + tRNAAsp -> AMP + diphosphate + aspartyl-tRNAAsp (low reaction with mutant tRNAAsp with A instead of G at position 73 (tRNAAspA73)); Escherichia coli [Brevet 2003]
- ATP + L-asparagine + tRNAAsp -> AMP + diphosphate + L-asparaginyl-tRNAAsp; Escherichia coli [Archontis 2001]
- ATP + L-aspartate + tRNAAsn -> AMP + diphosphate + L-aspartyl-tRNAAsn; Methanothermobacter thermautotrophicus, Thermus thermophilus, Thermococcus kodakarensis [Tumbula-Hansen 2002, Charron 2003]
- ATP + L-aspartate + tRNAAsn -> AMP + diphosphate + L-aspartyl-tRNAAsn (non-discriminating AspRS2, recombinantly produced tRNAAsn); Thermus thermophilus [Bailly 2008]
- ATP + L-aspartate + tRNAAsn -> AMP + diphosphate + L-aspartyl-tRNAAsn (wild-type enzyme shows no activity with tRNAAsn. Mutant enzymes W26H, K85P and W26H/K85P are active with tRNAAsn); Thermococcus kodakarensis [Feng 2003]
- ATP + L-aspartate + tRNAAsn -> AMP + diphosphate + L-aspartyl-tRNAAsp (about half as effective as tRNAAsp); Thermus thermophilus, Thermus thermophilus HB8 / ATCC 27634 / DSM 579 [Becker 2000]
- ATP + L-aspartate + tRNAAsn -> AMP + diphosphate + L-aspartyl-tRNAAsp (about have as effective as tRNAAsp); Thermus thermophilus, Thermus thermophilus HB8 / ATCC 27634 / DSM 579 [Becker 2000]
- ATP + L-aspartate + tRNAAsp -> AMP + diphosphate + aspartyl-tRNAAsp; Homo sapiens [Scheper 2007]
- ATP + L-aspartate + tRNAAsp -> AMP + diphosphate + L-aspartyl-tRNAAsp; Bos taurus, Escherichia coli, Homo sapiens, Mammalia, Bacteria, Saccharomyces cerevisiae, Rattus norvegicus, Ovis aries, Pyrococcus sp., Thermococcus kodakarensis, Pyrococcus sp. KOD1, Thermus thermophilus, Thermus thermophilus VK-1, Thermus thermophilus HB8 / ATCC 27634 / DSM 579, Lactiplantibacillus plantarum, Vigna radiata var. radiata, Saccharomyces cerevisiae C836, Escherichia coli B / ATCC 11303, Sus scrofa [Walker 1983, Martin 1997, Eiler 1992, Escalante 1994, Escalante 1993, Cavarelli 1993, Mirande 1992, Eriani 1991, Agou 1996, Fujiwara 1996, Poterszman 1993, Becker 1997, Gasparini 1991, Agou 1997, Delarue 1994, Eriani 1993, Norton 1963, Lea 1973, Gangloff 1973, Akesson 1978, Dietrich 1980, Drocourt 1980, Vellekamp 1981, Vellekamp 1983, Lorber 1983]
- ATP + L-aspartate + tRNAAsp -> AMP + diphosphate + L-aspartyl-tRNAAsp; further papers [Lorber 1988, Ruff 1988, Ryckelynck 2003, Archontis 1998, Bonnefond 2005, Bernier 2005, Martin 2004, Imanaka 1995]
- ATP + L-aspartate + tRNAAsp -> AMP + diphosphate + L-aspartyl-tRNAAsp (100% activity); Mycoplasma pneumoniae [Nair 2016]
- ATP + L-aspartate + tRNAAsp -> AMP + diphosphate + L-aspartyl-tRNAAsp (Thermus thermophilus or Escherichia coli tRNA); Thermus thermophilus, Thermus thermophilus HB8 / ATCC 27634 / DSM 579 [Becker 2000]
- ATP + L-aspartate + tRNAAsp -> AMP + diphosphate + L-aspartyl-tRNAAsp (Thermus thermophilus or Eschrichia coli tRNA); Thermus thermophilus, Thermus thermophilus HB8 / ATCC 27634 / DSM 579 [Becker 2000]
- ATP + L-aspartate + tRNAAsp -> AMP + diphosphate + L-aspartyl-tRNAAsp (aspartyl-tRNA synthetase can misacylate tRNAAsp with D-aspartate instead of its usual substrate, L-Asp, substrate specificity and molecular dynamics simulations, overview); Escherichia coli [Thompson 2007]
- ATP + L-aspartate + tRNAAsp -> AMP + diphosphate + L-aspartyl-tRNAAsp (conformational changes and conformational stability upon tRNA and adenylate binding); Escherichia coli [Rees 2000]
- ATP + L-aspartate + tRNAAsp -> AMP + diphosphate + L-aspartyl-tRNAAsp (discriminating AspRS1 and non-discriminating AspRS2); Thermus thermophilus, Thermus thermophilus HB8 / ATCC 27634 / DSM 579 [Bailly 2008]
- ATP + L-aspartate + tRNAAsp -> AMP + diphosphate + L-aspartyl-tRNAAsp (no activity with tRNAAsn); Thermococcus kodakarensis, Ferroplasma acidarmanus [Tumbula-Hansen 2002]
- ATP + L-aspartate + tRNAAsp -> AMP + diphosphate + L-aspartyl-tRNAAsp (tRNA undergoes large conformational changes upon binding to the enzyme, specific charging of amino acid resdiue on tRNA, accurate recognition by the enzyme is achieved through sequence and structural signalling); Saccharomyces cerevisiae [Sauter 2000]
- ATP + L-aspartate + tRNAAsp -> AMP + diphosphate + L-aspartyl-tRNAAsp (the N-terminal extension of each AspRS subunit plays a crucial role in anchoring the tRNA-like motifs of the mRNA on the synthetase); Saccharomyces cerevisiae [Ryckelynck 2005]
- ATP + L-aspartate + tRNAAsp -> AMP + diphosphate + L-aspartyl-tRNAAsp (the yeast enzyme also binds its own mRNA and autoinhibits itself); Saccharomyces cerevisiae [Ryckelynck 2008]
- ATP + L-aspartate + tRNAAsp -> AMP + diphosphate + L-aspartyl-tRNAAsp (wild-type Escherichia coli tRNAAsp and some recombinant acceptor stem mutants from Saccharomyces cerevisiae, overview); Escherichia coli [Choi 2003]
- ATP + L-aspartate + tRNAAsp -> AMP + diphosphate + L-aspartyl-tRNAAsp (wild-type enzyme shows no activity with tRNAAsn); Thermococcus kodakarensis [Feng 2003]
- ATP + L-aspartate + tRNAAsp specificty of tRNA recognition by the enzyme is primarily ensured by the tRNA identity determinants, the discriminator base G37, four bases in the anticodon loop G34, U35, C36, and C38, and G10-U25 base pair in the core region of the tRNA, substrate specificity of wild-type and truncated mutant enzymes, overview; products: AMP + diphosphate + L-aspartyl-tRNAAsp; Saccharomyces cerevisiae [Ryckelynck 2003]
- ATP + L-aspartate + tRNAAspA73 -> AMP + diphosphate + L-aspartyl-tRNAAspA73; Escherichia coli [Brevet 2003]
- ATP + threo-3-hydroxyaspartic acid + tRNAAsp -> ?; Vigna radiata var. radiata [Lea 1973]
- GTP + L-aspartate + tRNAAsp -> GMP + diphosphate + L-aspartyl-tRNAAsp; Pyrococcus sp., Thermococcus kodakarensis, Pyrococcus sp. KOD1 [Fujiwara 1996]
- UTP + L-aspartate + tRNAAsp -> UMP + diphosphate + L-aspartyl-tRNAAsp; Pyrococcus sp., Thermococcus kodakarensis, Pyrococcus sp. KOD1 [Fujiwara 1996]

Cofactors:
- ATP; Francisella tularensis, Escherichia coli, Homo sapiens, Thermus thermophilus, Saccharomyces cerevisiae, Bos taurus, Pseudomonas aeruginosa, Trypanosoma brucei, Plasmodium falciparum, Mus musculus, Entamoeba histolytica, Brugia malayi, Helicobacter pylori, Mycoplasma pneumoniae, Arabidopsis thaliana, Mycolicibacterium smegmatis, Mycobacterium tuberculosis [Metlitskaya 2006, Thompson 2007, Scheper 2007, Guzzo 2007, Guzzo 2008, Kazakov 2008, Uluc 2008, Bailly 2008, Thompson 2008, Ryckelynck 2008, Messmer 2009, Charriere 2009, Bour 2009, Ul-Haq 2010, Merritt 2010, Messmer 2011, van Berge 2013, Kron 2013, Neuenfeldt 2013, Fuengfuloy 2013, Kim 2013, Songsiriritthigul 2017, Schwenzer 2014, Nair 2016, Luna 2014]
- ATP; further papers [Gurcha 2014]
- ATP (the co-substrate ATP binds preferentially with three associated Mg2+ cations in an unusual, bent geometry, co-binding of the ATP-Mg3+ complex increases the Asp/Asn binding free energy difference); Escherichia coli [Thompson 2006]

Metals and ions:
- Co2+ (can replace Mg2+, with 12% efficiency in activation of ATP-diphosphate exchange, with 34% efficiency in aminoacylation); Vigna radiata var. radiata [Lea 1973]
- K2HPO4 (enzyme form PC-3 is stimulated, optimal concentration 75 mM, enzyme form PC-1 and enzyme form PC-2 are inhibited); Sus scrofa [Vellekamp 1981]
- KCl (enzyme form PC-3 is stimulated, optimal concentration 75 mM, enzyme form PC-1 and enzyme form PC-2 are inhibited); Sus scrofa [Vellekamp 1981]
- Mg2+; Francisella tularensis, Escherichia coli, Homo sapiens, Thermus thermophilus, Saccharomyces cerevisiae [Metlitskaya 2006, Thompson 2007, Scheper 2007, Guzzo 2007, Guzzo 2008, Kazakov 2008, Uluc 2008, Bailly 2008, Thompson 2008, Ryckelynck 2008]
- Mg2+ (Km: 1.1 mM , aminoacylation); Vigna radiata var. radiata [Lea 1973]
- Mg2+ (Km: 6.9 mM , ATP-diphosphate exchange); Vigna radiata var. radiata [Lea 1973]
- Mg2+ (Km: 9 mM); Lactiplantibacillus plantarum [Norton 1963]
- Mg2+ (optimal Mg2+/ATP ratio is 2); Sus scrofa [Vellekamp 1983]
- Mg2+ (optimal concentration: 12 mM, ATP-diphosphate exchange, 5 mM, aminoacylation); Vigna radiata var. radiata [Lea 1973]
- Mg2+ (required); Lactiplantibacillus plantarum, Vigna radiata var. radiata, Sus scrofa, Homo sapiens [Norton 1963, Lea 1973, Vellekamp 1983, Messmer 2011]
- Mg2+ (the co-substrate ATP binds preferentially with three associated Mg2+ cations in an unusual, bent geometry, the Mg2+ cations play a structural role and also participate catalytically in the enzyme reaction, co-binding of the ATP-Mg3+ complex increases the Asp/Asn binding free energy difference); Escherichia coli [Thompson 2006]
- Mn2+ (can replace Mg2+, with 35% efficiency in activation of ATP-diphosphate exchange, with 56% efficiency in aminoacylation); Vigna radiata var. radiata [Lea 1973]
- PO43- (appears to act synergistically with K+ in stimulation of enzyme form PC-3, no effect on either enzyme form PC-1 or enzyme form PC-2); Sus scrofa [Vellekamp 1981]

Activators (+):
- putrescine (can replace Mg2+ in activation with 27% efficiency in aminoacylation); Vigna radiata var. radiata [Lea 1973]
- putrescine (enhances activity, optimum concentrations is 0.07 mM); Thermococcus kodakarensis [Fujiwara 1996]
- spermidine (can replace Mg2+ in activation with 16% efficiency in aminoacylation); Vigna radiata var. radiata [Lea 1973]
- spermidine (enhances activity, optimum concentrations is 0.07 mM); Thermococcus kodakarensis [Fujiwara 1996]
- spermine (can replace Mg2+ in activation with 32% efficiency in aminoacylation); Vigna radiata var. radiata [Lea 1973]
- spermine (enhances activity, optimum concentrations is 0.005 mM); Thermococcus kodakarensis [Fujiwara 1996]

Inhibitors (-):
- the yeast AspRS initiates retro-inhibition of its expression, overview; Saccharomyces cerevisiae [Ryckelynck 2008]
- (3S)-3-amino-5-((((2R,3S,4R,5R)-5-(6-amino-9H-purin-9-yl)-3,4-dihydroxytetrahydrofuran-2-yl)oxy)(hydroxy)phosphoryl)-4-oxopentanoic acid; Escherichia coli [Bernier 2005]
- 1-[(5E)-5-[(2,4-dichlorophenyl)methylidene]-4-oxo-4,5-dihydro-1,3-thiazol-2-yl]piperidine-4-carboxamide (84.3% residual activity at 0.3 mM); Mycobacterium tuberculosis [Gurcha 2014]
- 2-aminomalonic acid (inhibits transfer of Asp to tRNA); Vigna radiata var. radiata [Lea 1973]
- 5'-O-[N-(L-aspartyl)sulfamoyl]adenosine; Escherichia coli [Bernier 2005]
- 5'-O-[N-(L-aspartyl)sulfamoyl]adenosine (ASP-AMS); Bos taurus, Escherichia coli, Homo sapiens, Pseudomonas aeruginosa, Plasmodium falciparum [Messmer 2009, Bour 2009]
- Br-; Sus scrofa [Vellekamp 1983]
- Br- (0.7 M, 50% inhibition of ATP-diphosphate exchange); Vigna radiata var. radiata [Lea 1973]
- CaCl2 (1 mM, more than 50% inhibition); Sus scrofa [Vellekamp 1983]
- CH3COO- (2.0 M, 50% inhibition of ATP-diphosphate exchange); Vigna radiata var. radiata [Lea 1973]
- Cl-; Sus scrofa [Vellekamp 1983]
- Cl- (2.2 M, 50% inhibition of ATP-diphosphate exchange); Vigna radiata var. radiata [Lea 1973]
- ClO3- (0.1 M, 50% inhibition of ATP-diphosphate exchange); Vigna radiata var. radiata [Lea 1973]
- CNS- (0.1 M, 50% inhibition of ATP-diphosphate exchange); Vigna radiata var. radiata [Lea 1973]
- Cs+ (1.1 M, 50% inhibition of ATP-diphosphate exchange, 0.16 M, 50% inhibition of aminoacylation); Vigna radiata var. radiata [Lea 1973]
- diethyldicarbonate (reversed by hydroxylamine); Saccharomyces cerevisiae [Gasparini 1991]
- erythro-3-hydroxyaspartic acid (inhibits transfer of Asp to tRNA); Vigna radiata var. radiata [Lea 1973]
- ethyl 1-[(5E)-5-[(4-chlorophenyl)methylidene]-4-oxo-4,5-dihydro-1,3-thiazol-2-yl]piperidine-4-carboxylate (87.5% residual activity at 0.1 mM); Mycobacterium tuberculosis [Gurcha 2014]
- F-; Sus scrofa [Vellekamp 1983]
- gamma-aminobutyric acid; Arabidopsis thaliana [Luna 2014]
- heptapeptide-nucleotide microcin C (i.e. McC, upon its entry into a susceptible cell, McC is processed to release a nonhydrolyzable aspartyl-adenylate that inhibits aspartyl-tRNA synthetase, leading to the cessation of translation and cell growth. The rate-limiting step of McC processing in vitro is deformylation of the first methionine residue of McC); Escherichia coli [Kazakov 2008]
- I-; Sus scrofa [Vellekamp 1983]
- I- (0.1 M, 50% inhibition of ATP-diphosphate exchange); Vigna radiata var. radiata [Lea 1973]
- IO3- (0.04 M, 50% inhibition of ATP-diphosphate exchange); Vigna radiata var. radiata [Lea 1973]
- K+ (2.3 M, 50% inhibition of ATP-diphosphate exchange, 0.22 M, 50% inhibition of aminoacylation); Vigna radiata var. radiata [Lea 1973]
- K2HPO4 (inhibits enzyme forms PC-1 and PC-2, PC-3 is stimulated (optimal concentration 75 mM)); Sus scrofa [Vellekamp 1981]
- KCl (inhibits enzyme forms PC-1 and PC-2, PC-3 is stimulated (optimal concentration 75 mM)); Sus scrofa [Vellekamp 1981]
- L-aspartol adenylate; Escherichia coli [Bernier 2005]
- L-aspartol-adenylate (aspartol-AMP); Bos taurus, Escherichia coli, Homo sapiens, Pseudomonas aeruginosa, Plasmodium falciparum [Messmer 2009, Bour 2009]
- L-aspartyl adenylate; Escherichia coli [Bernier 2005]
- Li+ (0.6 M, 50% inhibition of ATP-diphosphate exchange, 0.11 M, 50% inhibition of aminoacylation); Vigna radiata var. radiata [Lea 1973]
- Microcin C (a ribosome-synthesized heptapeptide that contains a modified adenosine monophosphate covalently attached to the C-terminal aspartate, a potent inhibitor of bacterial growth, that targets the translation process via its degradation product, a modified aspartyl-adenylate containing an N-acylphosphoramidate linkage, overview, Microcystin is recombinantly expressed in Escherichia coli strain TG1); Francisella tularensis [Metlitskaya 2006]
- microcin C7-C51 (an antimicrobial nucleotide peptide that targets aspartyl-tRNA synthetase and inhibits translation. Fragmentation and analysis of fragment structure and inhibitory potency, overview); Escherichia coli [Petit 2008]
- Na+ (1.4 M, 50% inhibition of ATP-diphosphate exchange, 0.18 M , 50% inhibition of aminoacylation); Vigna radiata var. radiata [Lea 1973]
- NaCl (inhibits enzyme forms PC-1 and PC-2 much more than PC-3); Sus scrofa [Vellekamp 1981]
- NH4+ (0.9 M, 50% inhibition of ATP-diphosphate exchange, 0.14 M, 50% inhibition of aminoacylation); Vigna radiata var. radiata [Lea 1973]
- NiCl2 (0.1 mM more than 50% inhibition); Sus scrofa [Vellekamp 1983]
- NO3- (0.7 M, 50% inhibition of ATP-diphosphate exchange); Vigna radiata var. radiata [Lea 1973]
- p-chloromercuribenzoate; Vigna radiata var. radiata [Lea 1973]
- RNAi; Trypanosoma brucei [Charriere 2009]
- succinate (50% inhibition at 210 mM); Escherichia coli [Thompson 2007]
- threo-3-hydroxyaspartic acid (inhibits transfer of Asp to tRNA); Vigna radiata var. radiata [Lea 1973]
- threo-3-Methylaspartic acid (inhibits transfer of Asp to tRNA); Vigna radiata var. radiata [Lea 1973]
- tRNA (above 0.4 mg/ml); Vigna radiata var. radiata [Lea 1973]

References:
[Walker 1983] Walker, E.J.; Treacy, G.B.; Jeffrey, P.D. Molecular weights of mitochondrial and cytoplasmic aminoacyl-tRNA synthetases of beef liver and their complexes (1983), Biochemistry, 22, 1934-1941.
[Martin 1997] Martin, F.; Sharples, G.J.; LLoyd, R.G.; Eiler, S.; Moras, D.; Gangloff, J.; Eriani, G. Characterization of a thermosensitive Escherichia coli aspartyl-tRNA synthetase mutant (1997), J. Bacteriol., 179, 3691-3696.
[Eiler 1992] Eiler, S.; Boeglin, M.; Martin, F.; Eriani, G.; Gangloff, J.; Thierry, J.C.; Moras, D. Crystallization of aspartyl-tRNA synthetase-tRNA(Asp) complex from Escherichia coli and first crystallographic results (1992), J. Mol. Biol., 224, 1171-1173.
[Escalante 1994] Escalante, C.; Qasba, P.K.; Yang, D.C. Expression of human aspartyl-tRNA synthetase in COS cells (1994), Mol. Cell. Biochem., 140, 55-63.
[Escalante 1993] Escalante, C.; Yang, D.C. Expression of human aspartyl-tRNA synthetase in Escherichia coli. Functional analysis of the N-terminal putative amphiphilic helix (1993), J. Biol. Chem., 268, 6014-6023.
[Cavarelli 1993] Cavarelli, J.; Rees, B.; Thierry, J.C.; Moras, D. Yeast aspartyl-tRNA synthetase: a structural view of the aminoacylation reaction (1993), Biochimie, 75, 1117-1123.
[Mirande 1992] Mirande, M.; Lazard, M.; Martinez, R.; Latreille, M.T. Engineering mammalian aspartyl-tRNA synthetase to probe structural features mediating its association with the multisynthetase complex (1992), Eur. J. Biochem., 203, 459-466.
[Eriani 1991] Eriani, G.; Prevost, G.; Kern, D.; Vincendon, P.; Dirheimer, G.; Gangloff, J. Cytoplasmic aspartyl-tRNA synthetase from Saccharomyces cerevisiae. Study of its functional organisation by deletion analysis (1991), Eur. J. Biochem., 200, 337-343.
[Agou 1996] Agou, F.; Waller, J.P.; Mirande, M. Expression of rat aspartyl-tRNA synthetase in Saccharomyces cerevisiae. Role of the NH2-terminal polypeptide extension on enzyme activity and stability (1996), J. Biol. Chem., 271, 29295-29303.
[Fujiwara 1996] Fujiwara, S.; Lee, S.; Haruki, M.; Kanaya, S.; Takagi, M.; Imanaka, T. Unusual enzyme characteristics of aspartyl-tRNA synthetase from hyperthermophilic archaeon Pyrococcus sp. KOD1 (1996), FEBS Lett., 394, 66-70.
[Poterszman 1993] Poterszman, A.; Plateau, P.; Moras, D.; Blanquet, S.; Mazauric, M.H.; Kreutzer, R.; Kern, D. Sequence, overproduction and crystallization of aspartyl-tRNA synthetase from Thermus thermophilus (1993), FEBS Lett., 325, 183-186.
[Becker 1997] Becker, H.D.; Reinbolt, J.; Kreutzer, R.; Giege, R.; Kern, D. Existence of two distinct aspartyl-tRNA synthetases in Thermus thermophilus. Structural and biochemical properties of the two enzymes (1997), Biochemistry, 36, 8785-8797.
[Gasparini 1991] Gasparini, S.; Vincendon, P.; Eriani, G.; Gangloff, J.; Boulanger, Y.; Reinbolt, J.; Kern, D. Identification of structurally and functionally important histidine residues in cytoplasmic aspartyl-tRNA synthetase from Saccharomyces cerevisiae (1991), Biochemistry, 30, 4284-4289.
[Agou 1997] Agou, F.; Mirande, M. Aspartyl-tRNA synthetase from rat. In vitro functional analysis of its assembly into multisynthetase complex (1997), Eur. J. Biochem., 243, 259-267.
[Delarue 1994] Delarue, M.; Poterszman, A.; Nikonov, S.; Garber, M.; Moras, D.; Thierry, J.C. Crystal structure of a prokaryotic aspartyl tRNA-synthetase (1994), EMBO J., 13, 3219-3229.
[Eriani 1993] Eriani, G.; Caravelli.J.; Martin, F.; Dirheimer, G.; Moras, D. Role of dimerization in yeast aspartyl-tRNA synthetase and importance of the class II invariant proline (1993), Proc. Natl. Acad. Sci. USA, 90, 10816-10820.
[Norton 1963] Norton, S.J.; Ravel, J.M.; Lee, C.; Shive, W. Purification and properties of the aspartyl ribonucleic acid synthetase of Lactobacillus arabinosus (1963), J. Biol. Chem., 238, 269-274.
[Lea 1973] Lea, P.J.; Fowden, L. Amino acid substrate specificity of asparaginyl-, aspartyl- and glutaminyl-tRNA synthetase isolated from higher plants (1973), Phytochemistry, 12, 1903-1916.
[Gangloff 1973] Gangloff, J; Dirheimer, G. Studies on aspartyl-tRNA synthetase from baker's yeast. I. Purification and properties of the enzyme (1973), Biochim. Biophys. Acta, 294, 263-272.
[Akesson 1978] Akesson, B.; Lundvik, L. Simultaneous purification and some properties of aspartate:tRNA ligase and seven other amino-acid:tRNA ligases from Escherichia coli (1978), Eur. J. Biochem., 83, 29-36.
[Dietrich 1980] Dietrich, A.; Giege, R.; Comarmond, M.B.; Thierry, J.C.; Moras, D. Crystallographic studies on the aspartyl-tRNA synthetase-tRNAAsp system from yeast (1980), J. Mol. Biol., 138, 129-135.
[Drocourt 1980] Drocourt, J.L.; Gangloff, J.; Dirheimer, G.; Thang, M.N. Interaction of yeast arginyl-tRNA synthetase and aspartyl-tRNA synthetase with blue-dextran Sepharose: assignement of the blue-dextran binding site on the synthetase (1980), Biochem. Biophys. Res. Commun., 97, 787-793.
[Vellekamp 1981] Vellekamp, G.J.; Kull, F.J. Allotropism in aspartyl-tRNA synthetase from porcine thyroid (1981), Eur. J. Biochem., 118, 261-269.
[Vellekamp 1983] Vellekamp, G.J.; Coyle, C.L.; Kull, F.J. Low molecular weight aspartyl-tRNA synthetase from porcine thyroid. Purification, characterization, and heterogeneity (1983), J. Biol. Chem., 258, 8195-8200.
[Lorber 1983] Lorber, B.; Kern, D.; Dietrich, A.; Gangloff, J.; Ebel, J.P.; Giege, R. Large scale purification and structural properties of yeast aspartyl-tRNA synthetase (1983), Biochem. Biophys. Res. Commun., 117, 259-267.
[Lorber 1988] Lorber, B.; Mejdoub, H.; Reinbolt, J.; Boulanger, Y.; Giege, R. Properties of N-terminal truncated yeast aspartyl synthetase and structural characteristics of the cleaved domain (1988), Eur. J. Biochem., 174, 155-161.
[Ruff 1988] Ruff, M.; Cavarelli, J.; Mikol, V.; Lorber, B.; Mitschler, A.; Giege, R.; Thierry, J.C.; Moras, D. A high resolution diffracting crystal form of the complex between yeast tRNAAsp and aspartyl-tRNA synthetase (1988), J. Mol. Biol., 201, 235-236.
[Becker 2000] Becker, H.D.; Roy, H.; Moulinier, L.; Mazauric, M.H.; Keith, G.; Kern, D. Thermus thermophilus contains an eubacterial and an archaebacterial aspartyl-tRNA synthetase (2000), Biochemistry, 39, 3216-3230.
[Tumbula-Hansen 2002] Tumbula-Hansen, D.; Feng, L.; Toogood, H.; Stetter, K.O.; Söll, D. Evolutionary divergence of the archaeal aspartyl-tRNA synthetases into discriminating and nondiscriminating forms (2002), J. Biol. Chem., 277, 37184-37190.
[Wolfson 1999] Wolfson, A.D.; Khvorova, A.M.; Sauter, C.; Florentz, C.; Giege, R. Mimics of yeast tRNAAsp and their recognition by aspartyl-tRNA synthetase (1999), Biochemistry, 38, 11926-11932.
[Charron 2003] Charron, C.; Roy, H.; Blaise, M.; Giege, R.; Kern, D. Non-discriminating and discriminating aspartyl-tRNA synthetases differ in the anticodon-binding domain (2003), EMBO J., 22, 1632-1643.
[Ryckelynck 2003] Ryckelynck, M.; Giege, R.; Frugier, M. Yeast tRNA(Asp) charging accuracy is threatened by the N-terminal extension of aspartyl-tRNA synthetase (2003), J. Biol. Chem., 278, 9683-9690.
[Archontis 1998] Archontis, G.; Simonson, T.; Moras, D.; Karplus, M. Specific amino acid recognition by aspartyl-tRNA synthetase studied by free energy simulations (1998), J. Mol. Biol., 275, 823-846.
[Rees 2000] Rees, B.; Webster, G.; Delarue, M.; Boeglin, M.; Moras, D. Aspartyl tRNA-synthetase from Escherichia coli: flexibility and adaptability to the substrates (2000), J. Mol. Biol., 299, 1157-1164.
[Sauter 2000] Sauter, C.; Lorber, B.; Cavarelli, J.; Moras, D.; Giege, R. The free yeast aspartyl-tRNA synthetase differs from the tRNA(Asp)-complexed enzyme by structural changes in the catalytic site, hinge region, and anticodon-binding domain (2000), J. Mol. Biol., 299, 1313-1324.
[Archontis 2001] Archontis, G.; Simonson, T.; Karplus, M. Binding free energies and free energy components from molecular dynamics and Poisson-Boltzmann calculations. Application to amino acid recognition by aspartyl-tRNA synthetase (2001), J. Mol. Biol., 306, 307-327.
[Choi 2003] Choi, H.; Gabriel, K.; Schneider, J.; Otten, S.; McClain, W.H. Recognition of acceptor-stem structure of tRNA(Asp) by Escherichia coli aspartyl-tRNA synthetase (2003), RNA, 9, 386-393.
[Bonnefond 2005] Bonnefond, L.; Fender, A.; Rudinger-Thirion, J.; Giege, R.; Florentz, C.; Sissler, M. Toward the full set of human mitochondrial aminoacyl-tRNA synthetases: characterization of AspRS and TyrRS (2005), Biochemistry, 44, 4805-4816.
[Bernier 2005] Bernier, S.; Akochy, P.M.; Lapointe, J.; Chenevert, R. Synthesis and aminoacyl-tRNA synthetase inhibitory activity of aspartyl adenylate analogs (2005), Bioorg. Med. Chem., 13, 69-75.
[Brevet 2003] Brevet, A.; Chen, J.; Commans, S.; Lazennec, C.; Blanquet, S.; Plateau, P. Anticodon Recognition in Evolution: Switching tRNA specificity of an aminoacyl-tRNA synthetase by site-directed (2003), J. Biol. Chem., 278, 30927-30935.
[Ryckelynck 2005] Ryckelynck, M.; Masquida, B.; Giege, R.; Frugier, M. An intricate RNA structure with two tRNA-derived motifs directs complex formation between yeast aspartyl-tRNA synthetase and its mRNA (2005), J. Mol. Biol., 354, 614-629.
[Martin 2004] Martin, F.; Barends, S.; Eriani, G. Single amino acid changes in AspRS reveal alternative routes for expanding its tRNA repertoire in vivo (2004), Nucleic Acids Res., 32, 4081-4089.
[Feng 2003] Feng, L.; Tumbula-Hansen, D.; Toogood, H.; Soll, D. Expanding tRNA recognition of a tRNA synthetase by a single amino acid change (2003), Proc. Natl. Acad. Sci. USA, 100, 5676-5681.
[Metlitskaya 2006] Metlitskaya, A.; Kazakov, T.; Kommer, A.; Pavlova, O.; Praetorius-Ibba, M.; Ibba, M.; Krasheninnikov, I.; Kolb, V.; Khmel, I.; Severinov, K. Aspartyl-tRNA synthetase is the target of peptide nucleotide antibiotic Microcin C (2006), J. Biol. Chem., 281, 18033-18042.
[Thompson 2006] Thompson, D.; Simonson, T. Molecular dynamics simulations show that bound Mg2+ contributes to amino acid and aminoacyl adenylate binding specificity in aspartyl-tRNA synthetase through long range electrostatic interactions (2006), J. Biol. Chem., 281, 23792-23803.
[Thompson 2007] Thompson, D.; Lazennec, C.; Plateau, P.; Simonson, T. Ammonium scanning in an enzyme active site. The chiral specificity of aspartyl-tRNA synthetase (2007), J. Biol. Chem., 282, 30856-30868.
[Scheper 2007] Scheper, G.C.; van der Klok, T.; van Andel, R.J.; van Berkel, C.G.; Sissler, M.; Smet, J.; Muravina, T.I.; Serkov, S.V.; Uziel, G.; Bugiani, M.; Schiffmann, R.; Kraegeloh-Mann, I.; Smeitink, J.A.; Florentz, C.; Van Coster, R.; Pronk, J.C.; van der Knaap, M.S. Mitochondrial aspartyl-tRNA synthetase deficiency causes leukoencephalopathy with brain stem and spinal cord involvement and lactate elevation (2007), Nat. Genet., 39, 534-539.
[Guzzo 2007] Guzzo, C.M.; Yang, D.C. Systematic analysis of fusion and affinity tags using human aspartyl-tRNA synthetase expressed in E. coli (2007), Protein Expr. Purif., 54, 166-175.
[Guzzo 2008] Guzzo, C.M.; Yang, D.C. Lysyl-tRNA synthetase interacts with EF1alpha, aspartyl-tRNA synthetase and p38 in vitro (2008), Biochem. Biophys. Res. Commun., 365, 718-723.
[Petit 2008] Petit, V.W.; Zirah, S.; Rebuffat, S.; Tabet, J.C. Collision induced dissociation-based characterization of nucleotide peptides: fragmentation patterns of microcin C7-C51, an antimicrobial peptide produced by Escherichia coli (2008), J. Am. Soc. Mass Spectrom., 19, 1187-1198.
[Kazakov 2008] Kazakov, T.; Vondenhoff, G.H.; Datsenko, K.A.; Novikova, M.; Metlitskaya, A.; Wanner, B.L.; Severinov, K. Escherichia coli peptidase A, B, or N can process translation inhibitor microcin C (2008), J. Bacteriol., 190, 2607-2610.
[Uluc 2008] Uluc, K.; Baskan, O.; Yildirim, K.A.; Ozsahin, S.; Koseoglu, M.; Isak, B.; Scheper, G.C.; Gunal, D.I.; van der Knaap, M.S. Leukoencephalopathy with brain stem and spinal cord involvement and high lactate: a genetically proven case with distinct MRI findings (2008), J. Neurol. Sci., 273, 118-122.
[Bailly 2008] Bailly, M.; Blaise, M.; Roy, H.; Deniziak, M.; Lorber, B.; Birck, C.; Becker, H.D.; Kern, D. tRNA-dependent asparagine formation in prokaryotes: Characterization, isolation and structural and functional analysis of a ribonucleoprotein particle generating Asn-tRNAAsn (2008), Methods, 44, 146-163.
[Thompson 2008] Thompson, D.; Lazennec, C.; Plateau, P.; Simonson, T. Probing electrostatic interactions and ligand binding in aspartyl-tRNA synthetase through site-directed mutagenesis and computer simulations (2008), Proteins, 71, 1450-1460.
[Ryckelynck 2008] Ryckelynck, M.; A Paulus, C.; Frugier, M. Post-translational modifications guard yeast from misaspartylation (2008), Biochemistry, 47, 12476-12482.
[Messmer 2009] Messmer, M.; Blais, S.P.; Balg, C.; Chenevert, R.; Grenier, L.; Laguee, P.; Sauter, C.; Sissler, M.; Giege, R.; Lapointe, J.; Florentz, C. Peculiar inhibition of human mitochondrial aspartyl-tRNA synthetase by adenylate analogs (2009), Biochimie, 91, 596-603.
[Charriere 2009] Charriere, F.; ODonoghue, P.; Helgadottir, S.; Marechal-Drouard, L.; Cristodero, M.; Horn, E.K.; Soell, D.; Schneider, A. Dual targeting of a tRNAAsp requires two different aspartyl-tRNA synthetases in Trypanosoma brucei (2009), J. Biol. Chem., 284, 16210-16217.
[Bour 2009] Bour, T.; Akaddar, A.; Lorber, B.; Blais, S.; Balg, C.; Candolfi, E.; Frugier, M. Plasmodial aspartyl-tRNA synthetases and peculiarities in Plasmodium falciparum (2009), J. Biol. Chem., 284, 18893-18903.
[Ul-Haq 2010] Ul-Haq, Z.; Khan, W.; Zarina, S.; Sattar, R.; Moin, S.T. Template-based structure prediction and molecular dynamics simulation study of two mammalian aspartyl-tRNA synthetases (2010), J. Mol. Graph. Model., 28, 401-412.
[Merritt 2010] Merritt, E.A.; Arakaki, T.L.; Larson, E.T.; Kelley, A.; Mueller, N.; Napuli, A.J.; Zhang, L.; Deditta, G.; Luft, J.; Verlinde, C.L.; Fan, E.; Zucker, F.; Buckner, F.S.; Van Voorhis, W.C.; Hol, W.G. Crystal structure of the aspartyl-tRNA synthetase from Entamoeba histolytica (2010), Mol. Biochem. Parasitol., 169, 95-100.
[Messmer 2011] Messmer, M.; Florentz, C.; Schwenzer, H.; Scheper, G.C.; van der Knaap, M.S.; Marechal-Drouard, L.; Sissler, M. A human pathology-related mutation prevents import of an aminoacyl-tRNA synthetase into mitochondria (2011), Biochem. J., 433, 441-446.
[Imanaka 1995] Imanaka, T.; Lee, S.; Takagi, M.; Fujiwara, S. Aspartyl-tRNA synthetase of the hyperthermophilic archaeon Pyrococcus sp. KOD1 has a chimerical structure of eukaryotic and bacterial enzymes (1995), Gene, 164, 153-156.
[van Berge 2013] van Berge, L.; Kevenaar, J.; Polder, E.; Gaudry, A.; Florentz, C.; Sissler, M.; van der Knaap, M.S.; Scheper, G.C. Pathogenic mutations causing LBSL affect mitochondrial aspartyl-tRNA synthetase in diverse ways (2013), Biochem. J., 450, 345-350.
[Kron 2013] Kron, M.A.; Metwali, A.; Vodanovic-Jankovic, S.; Elliott, D. Nematode asparaginyl-tRNA synthetase resolves intestinal inflammation in mice with T-cell transfer colitis (2013), Clin. Vaccine Immunol., 20, 276-281.
[Neuenfeldt 2013] Neuenfeldt, A.; Lorber, B.; Ennifar, E.; Gaudry, A.; Sauter, C.; Sissler, M.; Florentz, C. Thermodynamic properties distinguish human mitochondrial aspartyl-tRNA synthetase from bacterial homolog with same 3D architecture (2013), Nucleic Acids Res., 41, 2698-2708.
[Fuengfuloy 2013] Fuengfuloy, P.; Chuawong, P.; Suebka, S.; Wattana-Amorn, P.; Williams, C.; Crump, M.P.; Songsiriritthigul, C. Overproduction of the N-terminal anticodon-binding domain of the non-discriminating aspartyl-tRNA synthetase from Helicobacter pylori for crystallization and NMR measurements (2013), Protein Expr. Purif., 89, 25-32.
[Kim 2013] Kim, K.R.; Park, S.H.; Kim, H.S.; Rhee, K.H.; Kim, B.G.; Kim, D.G.; Park, M.S.; Kim, H.J.; Kim, S.; Han, B.W. Crystal structure of human cytosolic aspartyl-tRNA synthetase, a component of multi-tRNA synthetase complex (2013), Proteins, 81, 1840-1846.
[Songsiriritthigul 2017] Songsiriritthigul, C.; Suebka, S.; Chen, C.J.; Fuengfuloy, P.; Chuawong, P. Crystal structure of the N-terminal anticodon-binding domain of the nondiscriminating aspartyl-tRNA synthetase from Helicobacter pylori (2017), Acta Crystallogr. Sect. F, 73, 62-69 .
[Schwenzer 2014] Schwenzer, H.; Scheper, G.; Zorn, N.; Moulinier, L.; Gaudry, A.; Leize, E.; Martin, F.; Florentz, C.; Poch, O.; Sissler, M. Released selective pressure on a structural domain gives new insights on the functional relaxation of mitochondrial aspartyl-tRNA synthetase (2014), Biochimie, 100, 18-26 .
[Nair 2016] Nair, N.; Raff, H.; Islam, M.T.; Feen, M.; Garofalo, D.M.; Sheppard, K. The Bacillus subtilis and Bacillus halodurans aspartyl-tRNA synthetases retain recognition of tRNAAsn (2016), J. Mol. Biol., 428, 618-630 .
[Luna 2014] Luna, E.; van Hulten, M.; Zhang, Y.; Berkowitz, O.; Lopez, A.; Petriacq, P.; Sellwood, M.A.; Chen, B.; Burrell, M.; van de Meene, A.; Pieterse, C.M.; Flors, V.; Ton, J. Plant perception of gamma-aminobutyric acid is mediated by an aspartyl-tRNA synthetase (2014), Nat. Chem. Biol., 10, 450-456 .
[Gurcha 2014] Gurcha, S.S.; Usha, V.; Cox, J.A.; Fuetterer, K.; Abrahams, K.A.; Bhatt, A.; Alderwick, L.J.; Reynolds, R.C.; Loman, N.J.; Nataraj, V.; Alemparte, C.; Barros, D.; Lloyd, A.J.; Ballell, L.; Hobrath, J.V.; Besra, G.S. Biochemical and structural characterization of mycobacterial aspartyl-tRNA synthetase AspS, a promising TB drug target (2014), PLoS ONE, 9, e113568 .